MNXR152655: 3-oxo-decanoyl-[acyl-carrier protein] reductase

Reaction: H(+) + O-(S-3-oxodecanoylpantetheine-4'-phosphoryl)-L-serine residue + NADPH = NADP(+) + O-(S-3R-hydroxydecanoylpantetheine-4'-phosphoryl)-L-serine residue
Mass and charge balanced.
Compounds:
- H(+) (MNXM1; mnx:PROTON), H, charge 1, SMILES [H+]
- O-(S-3-oxodecanoylpantetheine-4'-phosphoryl)-L-serine residue (MNXM728593; chebi:78464), C24H41N3O10PS*2, charge -1, SMILES [*]N[C@@H](COP(=O)([O-])OCC(C)(C)[C@@H](O)C(=O)NCCC(=O)NCCSC(=O)CC(=O)CCCCCCC)C([*])=O
- NADPH (MNXM738702; chebi:57783), C21H26N7O17P3, charge -4, SMILES NC(=O)C1=CN([C@@H]2O[C@H](COP(=O)([O-])OP(=O)([O-])OC[C@H]3O[C@@H](N4C=NC5=C4N=CN=C5N)[C@H](OP(=O)([O-])[O-])[C@@H]3O)[C@@H](O)[C@H]2O)C=CC1
- NADP(+) (MNXM5; chebi:58349), C21H25N7O17P3, charge -3, SMILES NC(=O)C1=CC=C[N+]([C@@H]2O[C@H](COP(=O)([O-])OP(=O)([O-])OC[C@H]3O[C@@H](N4C=NC5=C4N=CN=C5N)[C@H](OP(=O)([O-])[O-])[C@@H]3O)[C@@H](O)[C@H]2O)=C1
- O-(S-3R-hydroxydecanoylpantetheine-4'-phosphoryl)-L-serine residue (MNXM728729; chebi:78466), C24H43N3O10PS*2, charge -1, SMILES [*]N[C@@H](COP(=O)([O-])OCC(C)(C)[C@@H](O)C(=O)NCCC(=O)NCCSC(=O)C[C@H](O)CCCCCCC)C([*])=O
EC numbers: 1.1.1.100 (3-oxoacyl-[acyl-carrier-protein] reductase); 2.3.1.85 (fatty-acid synthase system); 2.3.1.86 (fatty-acyl-CoA synthase system)

The same reaction in each source database:
- MetaCyc RXN-9528 (3-oxo-decanoyl-[acyl-carrier protein] reductase): a (3R)-3-hydroxydecanoyl-[acp] + NADP+ <= a 3-oxodecanoyl-[acp] + NADPH + H+
- MetaCyc RXN66-627: a (3R)-3-hydroxydecanoyl-[acp domain within a fatty acid synthase] + NADP+ <= a 3-oxodecanoyl-[acp domain within a fatty acid synthase] + NADPH + H+
